EC 1.1.1.205: IMP dehydrogenase (BRENDA) (part 10 of 15)
IC50 in Bacillus anthracis: 0.000057 mM for 4-[(1R)-1-[1-(4-chlorophenyl)-1H-1,2,3-triazol-4-yl]ethoxy]quinoline 1-oxide (pH 8.0, 22°C) [Makowska-Grzyska 2012]; 0.000057 mM for N-(naphthalen-2-yl)-2-[2-(pyridin-2-yl)-1H-benzimidazol-1-yl]acetamide (pH 8.0, 22°C) [Makowska-Grzyska 2012]; 0.000006 mM for N-(4-bromophenyl)-N-[1-[3-[1-(hydroxyimino)ethyl]phenyl]-1-methylethyl] urea (pH 8.0, 25°C, recombinant long enzyme CBS-deletion mutant BaIMPDHDELTAL) [Makowska-Grzyska 2015a]; 0.00001 mM for 2-chloro-N-methyl-5-[[[1-methyl-1-[3-(1-methylethenyl)phenyl]ethyl]amino]carbonyl]aminobenzamide (pH 8.0, 25°C, recombinant long enzyme CBS-deletion mutant BaIMPDHDELTAL) [Makowska-Grzyska 2015a]; 0.000019 mM for N-(4-bromophenyl)-N-[(1-methylethenyl)phenyl]ethyl urea (pH 8.0, 25°C, recombinant wild-type enzyme) [Makowska-Grzyska 2015a]; 0.00002 mM for N-(4-bromophenyl)-N-[1-[3-[1-(hydroxyimino)ethyl]phenyl]-1-methylethyl] urea (pH 8.0, 25°C, recombinant wild-type enzyme) [Makowska-Grzyska 2015a]; 0.000023 mM for 2-(1-naphthalenyloxy)-N-[(2-(4-pyridinyl)-5-benzoxazolyl)]-(2S)-propanamide (pH 8.0, 25°C, recombinant wild-type enzyme) [Makowska-Grzyska 2015a]; 0.000027 mM for 2-(1-naphthalenyloxy)-N-[(2-(4-pyridinyl)-5-benzoxazolyl)]-(2S)-propanamide (pH 8.0, 25°C, recombinant long enzyme CBS-deletion mutant BaIMPDHDELTAL) [Makowska-Grzyska 2015a]; 0.000028 mM for N-(4-bromophenyl)-N-[1-[3-[1-(hydroxyimino)ethyl]phenyl]-1-methylethyl] urea (pH 8.0, 25°C, recombinant short enzyme CBS-deletion mutant BaIMPDHDELTAS) [Makowska-Grzyska 2015a]; 0.000038 mM for 2-(1-naphthalenyloxy)-N-[(2-(4-pyridinyl)-5-benzoxazolyl)]-(2S)-propanamide (pH 8.0, 25°C, recombinant short enzyme CBS-deletion mutant BaIMPDHDELTAS) [Makowska-Grzyska 2015a]; 0.00004 mM for 2-chloro-N-methyl-5-[[[1-methyl-1-[3-(1-methylethenyl)phenyl]ethyl]amino]carbonyl]aminobenzamide (pH 8.0, 25°C, recombinant short enzyme CBS-deletion mutant BaIMPDHDELTAS) [Makowska-Grzyska 2015a]; 0.000043 mM for 4-[(1R)-[1-(4-chlorophenyl)-1H-1,2,3-triazol-4yl]ethoxy]quinoline-1-oxide (pH 8.0, 25°C, recombinant long enzyme CBS-deletion mutant BaIMPDHDELTAL) [Makowska-Grzyska 2015a]; 0.000047 mM for 2-chloro-N-methyl-5-[[[1-methyl-1-[3-(1-methylethenyl)phenyl]ethyl]amino]carbonyl]aminobenzamide (pH 8.0, 25°C, recombinant wild-type enzyme) [Makowska-Grzyska 2015a]; 0.000063 mM for 4-[(1R)-[1-(4-chlorophenyl)-1H-1,2,3-triazol-4yl]ethoxy]quinoline-1-oxide (pH 8.0, 25°C, recombinant wild-type enzyme) [Makowska-Grzyska 2015a]; 0.000065 mM for N-(4-bromophenyl)-N-[(1-methylethenyl)phenyl]ethyl urea (pH 8.0, 25°C, recombinant short enzyme CBS-deletion mutant BaIMPDHDELTAS) [Makowska-Grzyska 2015a]
IC50 in Bacillus anthracis: 0.000067 mM for N-(naphthalen-2-yl)-2-[2-(pyridin-2-yl)-1H-benzimidazol-1-yl]acetamide (pH 8.0, 25°C, recombinant wild-type enzyme) [Makowska-Grzyska 2015a]; 0.000072 mM for N-(naphthalen-2-yl)-2-[2-(pyridin-2-yl)-1H-benzimidazol-1-yl]acetamide (pH 8.0, 25°C, recombinant long enzyme CBS-deletion mutant BaIMPDHDELTAL) [Makowska-Grzyska 2015a]; 0.0001 mM for N-(naphthalen-2-yl)-2-[2-(pyridin-2-yl)-1H-benzimidazol-1-yl]acetamide (pH 8.0, 25°C, recombinant short enzyme CBS-deletion mutant BaIMPDHDELTAS) [Makowska-Grzyska 2015a]; 0.000137 mM for 4-[(1R)-[1-(4-chlorophenyl)-1H-1,2,3-triazol-4yl]ethoxy]quinoline-1-oxide (pH 8.0, 25°C, recombinant short enzyme CBS-deletion mutant BaIMPDHDELTAS) [Makowska-Grzyska 2015a]; 0.00067 mM for 3,4-dihydro-3-methyl-4-oxo-N-(6,7,8,9-tetrahydro2-dibenzofuranyl)-1-phthalazineacetamide (pH 8.0, 25°C, recombinant wild-type enzyme) [Makowska-Grzyska 2015a]; 0.0007 mM for 3,4-dihydro-3-methyl-4-oxo-N-(6,7,8,9-tetrahydro2-dibenzofuranyl)-1-phthalazineacetamide (pH 8.0, 25°C, recombinant long enzyme CBS-deletion mutant BaIMPDHDELTAL) [Makowska-Grzyska 2015a]; 0.0008 mM for 3,4-dihydro-3-methyl-4-oxo-N-(6,7,8,9-tetrahydro2-dibenzofuranyl)-1-phthalazineacetamide (pH 8.0, 25°C, recombinant short enzyme CBS-deletion mutant3 BaIMPDHDELTAS) [Makowska-Grzyska 2015a]
KM in Bacillus anthracis: 0.018 mM for Inosine 5'-diphosphate (pH 8.0, 22°C) [Makowska-Grzyska 2012]; 0.55 mM for NAD+ (pH 8.0, 22°C) [Makowska-Grzyska 2012]; 0.061 mM for IMP (pH 8.0, 25°C, recombinant short enzyme CBS-deletion mutant BaIMPDHDELTAS) [Makowska-Grzyska 2015a]; 0.064 mM for IMP (pH 8.0, 25°C, recombinant wild-type enzyme) [Makowska-Grzyska 2015a]; 0.15 mM for IMP (pH 8.0, 25°C, recombinant long enzyme CBS-deletion mutant BaIMPDHDELTAL) [Makowska-Grzyska 2015a]; 0.46 mM for NAD+ (pH 8.0, 25°C, recombinant long enzyme CBS-deletion mutant BaIMPDHDELTAL) [Makowska-Grzyska 2015a]; 0.55 mM for NAD+ (pH 8.0, 25°C, recombinant wild-type enzyme) [Makowska-Grzyska 2015a]; 0.56 mM for NAD+ (pH 8.0, 25°C, recombinant short enzyme CBS-deletion mutant BaIMPDHDELTAS) [Makowska-Grzyska 2015a]; Michaelis-Menten kinetics [Alexandre 2015]; 0.12 mM for IMP (pH 8.0, 30°C, recombinant enzyme, without MgATP2-) [Alexandre 2015]; 0.148 mM for IMP (pH 8.0, 30°C, recombinant enzyme, with MgATP2-) [Alexandre 2015]; 1.994 mM for NAD+ (pH 8.0, 30°C, recombinant enzyme, with MgATP2-) [Alexandre 2015]; 2.209 mM for NAD+ (pH 8.0, 30°C, recombinant enzyme, without MgATP2-) [Alexandre 2015]; 0.083 mM for IMP (at pH 8.0 and 25°C) [Yu 2019]; 0.7 mM for NAD+ (at pH 8.0 and 25°C) [Yu 2019]
kcat in Bacillus anthracis: 1.4 s-1 for Inosine 5'-diphosphate (pH 8.0, 22°C) [Makowska-Grzyska 2012]; 4.5 s-1 for IMP (pH 8.0, 25°C, recombinant long enzyme CBS-deletion mutant BaIMPDHDELTAL) [Makowska-Grzyska 2015a]; 5.3 s-1 for IMP (pH 8.0, 25°C, recombinant wild-type enzyme) [Makowska-Grzyska 2015a]; 6.1 s-1 for IMP (pH 8.0, 25°C, recombinant short enzyme CBS-deletion mutant BaIMPDHDELTAS) [Makowska-Grzyska 2015a]; 3 s-1 for NAD+ (at pH 8.0 and 25°C) [Yu 2019]; 3 s-1 for IMP (at pH 8.0 and 25°C) [Yu 2019]
Function in Bacillus anthracis: malfunction (the inhibition of IMPDH leads to the depletion of the guanine nucleotide pool, which blocks proliferation) [Makowska-Grzyska 2015a]; metabolism (the enzyme catalyzes the first and rate-limiting step in guanine nucleotide biosynthesis) [Makowska-Grzyska 2015a]; the enzyme has two essential but mutually exclusive conformations, an open conformation that accommodates both the substrate and cofactor during the dehydrogenase step, and a closed conformation where a mobile flap (referred to as the active site flap) moves into the cofactor-binding site for the hydrolysis of E-XMP* [Makowska-Grzyska 2015a]; evolution (classification of bacterial IMPDHs according to the regulation of their catalytic properties and their quaternary structures. Class I IMPDHs are cooperative enzymes for IMP, which are activated by MgATP2- and are octameric in all tested conditions. On the other hand, class II IMPDHs behave as Michaelis-Menten enzymes for both substrates and are tetramers in their apo state or in the presence of IMP, which are shifted to octamers in the presence of NAD+ or MgATP2-) [Alexandre 2015]; metabolism (the enzyme occupies a key position in purine nucleotide metabolism catalyzing the rate-limiting NAD-dependent oxidation of IMP to XMP) [Alexandre 2015]; IMPDH shares a two-domain organization composed of one catalytic domain, a (beta/alpha)8 barrel, and a smaller flanking domain, containing two CBS modules, forming together the so-called Bateman domain, model for the quaternary structure modulation [Alexandre 2015]; physiological function (IMPDH functional regulation, overview) [Alexandre 2015]
Variants in Bacillus anthracis: construction of a short and a long CBS domain deletion mutant variant, BaIMPDHDELTAS and BaIMPDHDELTAL. Deletion of residues Val95-Thr200 and Glu92-Arg220, respectively [Makowska-Grzyska 2015a]
Subunits in Bacillus anthracis: tetramer (4 * 40435, long enzyme truncation CBS-mutant BaIMPDHDELTAL, sequence calculation, 4 * 37920, short enzyme truncation CBS-mutant BaIMPDHDELTAL, sequence calculation) [Makowska-Grzyska 2015a]; IMPDH shares a two-domain organization composed of one catalytic domain, a (beta/alpha)8 barrel, and a smaller flanking domain, containing two CBS modules, forming together the so-called Bateman domain, model for the quaternary structure modulation [Alexandre 2015]; tetramer or octamer (in the presence of NAD+, IMPDHba is predominantly octameric) [Alexandre 2015]
Molecular weight in Bacillus anthracis: 52374 Da [Makowska-Grzyska 2015a]
pH optimum in Bacillus anthracis: 8.2 [Makowska-Grzyska 2012]; 8 (assay at) [Makowska-Grzyska 2015a]; 9 [Alexandre 2015]
Temperature optimum in Bacillus anthracis: 25 °C (assay at) [Makowska-Grzyska 2015a]; 30 °C (assay at) [Alexandre 2015]
Organic solvents in Bacillus anthracis: dimethyl sulfoxide (up to 15-20% increase IMP dehydrogenase activity) [Makowska-Grzyska 2012]
Crystal structure in Bacillus anthracis: in a phosphate ion-bound form and in complex with its substrate, inosine 5'-monophosphate, and product, xanthosine 5'-monophosphate, to 2.38-2.65 A resolution. The enzyme monomer has a typical two-domain structure, the catalytic domain, which is a TIM barrel, and the CBS domain. In all structures, each monomer contains a ligand bound in the active site, i.e.phosphate anion in the apo structure and IMP and XMP in the substrate and product-bound structures, respectively. In all the structures, the CBS domains are partially disordered [Makowska-Grzyska 2012]; purified recombinant short enzyme mutant BaIMPDHDELTAS in apoform from 0.2 M sodium chloride, 0.1 M sodium cacodylate, pH 6.5, and 2 M ammonium sulfate, 16°C, and purified recombinant long enzyme mutant BaIMPDHDELTAL in complex with IMP and with inhibitors 4-[(1R)-[1-(4-chlorophenyl)-1H-1,2,3-triazol-4yl]ethoxy]quinoline-1-oxide, ((alpha-methyl-)N-2-naphthalenyl-2-(2-pyridinyl)-1H-benzimidazole-)1-acetamide, 3,4-dihydro-3-methyl-4-oxo-N-(6,7,8,9-tetrahydro2-dibenzofuranyl)-1-phthalazineacetamide, 2-chloro-N-methyl-5-[[[1-methyl-1-[3-(1-methylethenyl)phenyl]ethyl]amino]carbonyl]aminobenzamide, N-(4-bromophenyl)-N-[1-[3-[1-(hydroxyimino)ethyl]phenyl]-1-methylethyl] urea, and 2-(1-naphthalenyloxy)-N-[(2-(4-pyridinyl)-5-benzoxazolyl)]-(2S)-propanamide in several conformations and under different conditions resulting in 6 different crystal structures, X-ray diffraction structure determination and analysis at resolutions of 1.93-2.85 A, respectively, overview [Makowska-Grzyska 2015a]; enzyme in complex with oxanosine monophosphate, sitting drop vapor diffusion method, using 0.1 M magnesium chloride, 0.1 M MES, pH 6.5, and 30% (v/v) PEG 400 [Yu 2019]
Cloning in Bacillus anthracis: gene impdh, sequence comparisons, recombinant expression of N-terminally His-tagged long and short enzyme CBS-deletion mutants, BaIMPDHDELTAL and BaIMPDHDELTAS, in Escherichia coli [Makowska-Grzyska 2015a]; gene guaB, sequence comparisons, functional recombinant overexpression of the soluble His-tagged enzyme in Escherichia coli strain BL21(DE3)/pDIA17 [Alexandre 2015]; expressed in Escherichia coli BL21 cells [Yu 2019]
Purification in Bacillus anthracis: recombinant His-tagged long and short enzyme CBS-deletion mutants, BaIMPDHDELTAL and BaIMPDHDELTAS, from Escherichia coli by nickel affinity chromatography , tag cleavage by TEV protease, and removal by another step of nickel affinity chromatography, followed by dialysis [Makowska-Grzyska 2015a]; recombinant soluble His-tagged enzyme from Escherichia coli strain BL21(DE3)/pDIA17 by nickel affinity chromatography and gel filtration [Alexandre 2015]; Ni-NTA Sepharose bead chromatography and Superdex 200 gel filtration [Yu 2019]
Application in Bacillus anthracis: medicine (MPDH inhibitors are used as immunosuppressive, antiviral, and anticancer agents) [Makowska-Grzyska 2015a]
Names used in Bacillus anthracis: IMP dehydrogenase [Makowska-Grzyska 2015a]; IMPDH [Makowska-Grzyska 2015a, Alexandre 2015, Yu 2019, Juvale 2019]; class II IMPDH [Alexandre 2015]; GBAA_0008 [Alexandre 2015]; guaB [Alexandre 2015]; IMPDHba [Alexandre 2015]; inosine-5'-monophosphate dehydrogenase [Alexandre 2015]; inosine 5'-monophosphate dehydrogenase [Yu 2019, Juvale 2019]

Protein in Rattus norvegicus: hepatoma 3924A [Yamada 1988, Weber 1989]; hepatoma [Jackson 1975]; Yoshida sarcoma ascites cells [Okada 1983]; studied in [Jackson 1977, Hedstrom 1999, Spellicy 2007, Shu 2008]; Impdh2 (Q6P9U9) (IMPDH2) [Gunter 2008]
Reaction and mechanism in Rattus norvegicus: IMP + NAD+ + H2O = XMP + NADH + H+ (enzyme acts on the hydroxyl group of the hydrated derivative of the substrate, ordered bi-bi mechanism) [Yamada 1988]; IMP + NAD+ + H2O = XMP + NADH + H+ (IMP binds first, followed by NAD+, NADH dissociates from the ternary complex first, then XMP is released) [Yamada 1988]; IMP + NAD+ + H2O = XMP + NADH + H+ (ordered sequential mechanism) [Jackson 1977]
Natural substrates and products in Rattus norvegicus: inosine 5'-phosphate + NAD+ + H2O -> xanthosine 5'-phosphate + NADH (rate-limiting step of the de novo guanine nucleotide biosynthesis) [Weber 1989]; increased activities of IMP DH and GMP synthase and in the elevated concentrations of guanylates in hepatomas and other tumor cells [Weber 1989]; inosine 5'-phosphate + NAD+ + H2O -> xanthosine 5'-phosphate + NADH (enzyme linked to proliferation and malignancy) [Jackson 1975]
Substrates and products in Rattus norvegicus: inosine 5'-phosphate + NAD+ + H2O -> xanthosine 5'-phosphate + NADH [Yamada 1988, Jackson 1975, Okada 1983, Jackson 1977]; inosine 5'-phosphate + NAD+ + H2O -> xanthosine 5'-phosphate + NADH + H+ [Shu 2008]
Cofactors in Rattus norvegicus: NAD+ [Yamada 1988, Weber 1989, Jackson 1975, Okada 1983, Jackson 1977]; NAD+ (dependent on) [Shu 2008]
Metals and ions in Rattus norvegicus: K+ (full activity in presence of K+) [Okada 1983]; Na+ (can partially replace K+ in activation) [Okada 1983]
Inhibitors (-) in Rattus norvegicus: inhibition by products and antimetabolites [Yamada 1988]; NAD+ (substrate inhibition at high concentration) [Yamada 1988]; NADH [Yamada 1988, Jackson 1977]; ribavirin 5'-monophosphate [Yamada 1988]; thiazole-4-carboxamide adenine dinucleotide [Yamada 1988]; xanthosine 5'-phosphate (competitive inhibition) [Yamada 1988]; NADH (uncompetitive versus inosine 5'-phosphate and mixed inhibition type versus NAD+) [Weber 1989]; thiazole-4-carboxamide adenine dinucleotide (i.e. TAD, uncompetitive versus inosine 5'-phosphate and mixed inhibition type versus NAD+) [Weber 1989]; tiazofurin (inhibits cell proliferation of hepatoma cells, overview) [Weber 1989]; xanthosine 5'-phosphate (competitive versus inosine 5'-phosphate but noncompetitive versus NAD+) [Weber 1989]; NAD+ (50% inhibition at 0.62 mM) [Jackson 1975]; xanthosine 5'-phosphate [Jackson 1975, Okada 1983, Jackson 1977]; 6-Chloro-9-beta-D-ribofuranosylpurine 5 '-phosphate [Okada 1983]; AMP [Okada 1983, Jackson 1977]; GMP [Okada 1983]; NAD+ [Okada 1983, Jackson 1977]; p-chloromercuribenzoate (inhibition can be restored by addition of DTT) [Okada 1983]; 2-mercaptoethanol (inhibits above 2 mM) [Jackson 1977]; 6-thio-IMP [Jackson 1977]; dithioerythrol (inhibits above 1 mM) [Jackson 1977]; GMP (competitive with respect to IMP) [Jackson 1977]; Mycophenolic acid [Jackson 1977]; NADPH (50% inhibition at 0.14 mM) [Jackson 1977]; overview [Hedstrom 1999]; BMS-337197 (is a potent IMPDH inhibitor, shows in vivo activity for inhibition of antibody production in the adjuvant-induced arthritis model in rats) [Shu 2008]
Ki in Rattus norvegicus: 0.0008 mM for ribavirin 5'-monophosphate [Yamada 1988]; 0.0013 mM for thiazole-4-carboxamide adenine dinucleotide [Yamada 1988]; 0.136 mM for xanthosine 5'-phosphate [Yamada 1988]; 0.21 mM for NADH [Yamada 1988]; various inhibitors [Weber 1989]; inhibition kinetics [Weber 1989]; 0.00031 mM for thiazole-4-carboxamide adenine dinucleotide (versus inosine 5'-phosphate) [Weber 1989]; 0.00073 mM for thiazole-4-carboxamide adenine dinucleotide (versus NAD+) [Weber 1989]; 0.136 mM for xanthosine 5'-phosphate (versus inosine 5'-phosphate) [Weber 1989]; 0.21 mM for NADH (versus inosine 5'-phosphate) [Weber 1989]; 0.287 mM for NADH (versus NAD+) [Weber 1989]; 0.32 mM for xanthosine 5'-phosphate (versus NAD+) [Weber 1989]; 0.109 mM for xanthosine 5'-phosphate [Okada 1983]; 0.13 mM for GMP [Okada 1983]; 0.854 mM for AMP [Okada 1983]
KM in Rattus norvegicus: 0.023 mM for IMP [Yamada 1988]; 0.065 mM for NAD+ [Yamada 1988]; 7.8 mM for K+ [Yamada 1988]; overview [Hedstrom 1999]
kcat in Rattus norvegicus: overview [Hedstrom 1999]
Specific activity in Rattus norvegicus: 1.7 µmol/min/mg [Yamada 1988]; 1.19 µmol/min/mg [Okada 1983]; activity in various organs [Jackson 1977]; 0.00649 µmol/min/mg [Jackson 1977]
Function in Rattus norvegicus: physiological function (is a key enzyme in the biosynthesis of purine nucleotides) [Shu 2008]
Source tissue in Rattus norvegicus: Morris hepatoma 3924A cell [Yamada 1988, Jackson 1977]; 3924A cell (hepatoma cell line) [Weber 1989]; hepatoma cell [Weber 1989]; liver [Jackson 1975, Jackson 1977]; spleen [Jackson 1975]; Yoshida ascites sarcoma cell [Okada 1983]; spleen (highest activity of rat tissues tested) [Jackson 1977]; thymus (highest activity of rat tissues tested) [Jackson 1977]; retina (inosine monophosphate dehydrogenase is present in all immature cells throughout the retina during embryonic and neonatal development. Following eye opening and cell differentiation, its distribution is restricted to the photoreceptors and bipolar cell, becoming prominent in Muller cells with ageing. Type I enzyme does not play a role in early retinal development but type Igamma has greater activity after postnatal day 10. All forms of type I show an increased propensity to form intracellular macrostructures compared to type II) [Gunter 2008]; retina (isoform IMPDH1 undergoes alternate splicing to produce at least two retinal isoforms. The abundance of isoforms differs between the species) [Spellicy 2007]
Subunits in Rattus norvegicus: tetramer (4 * 60000, rat hepatoma 3924 A cells, SDS-PAGE) [Yamada 1988]; dimer (2 * 68000, Yoshida sarcoma ascites tumor cells, SDS-PAGE) [Okada 1983]
Molecular weight in Rattus norvegicus: 60000 Da (4 * 60000, rat hepatoma 3924 A cells, SDS-PAGE) [Yamada 1988]; 245000 Da (rat hepatoma 3924 A cells, gel filtration) [Yamada 1988]; enzyme tends to aggregate owing to its own physicochemical characteristics [Okada 1983]; 68000 Da (2 * 68000, Yoshida sarcoma ascites tumor cells, SDS-PAGE) [Okada 1983]; 127000 Da (Yoshida sarcoma ascites tumor cells, gel filtration in presence of 10% (NH4)2SO4) [Okada 1983]
pH optimum in Rattus norvegicus: 8.1 [Jackson 1975, Jackson 1977]; 7.8-8 [Okada 1983]
pH range in Rattus norvegicus: 6.7-9 (pH 6.7: about 40% of activity maximum, pH 9.0: about 55% of activity maximum) [Okada 1983]; 7-9 (pH 7: about 45% of activity maximum, pH 9: about 85% of activity maximum) [Jackson 1977]
Stability in Rattus norvegicus: bovine serum albumin stabilizes during dialysis [Yamada 1988]; purified enzyme very unstable [Yamada 1988]
Storage in Rattus norvegicus: -70°C, 10 mg/ml bovine serum albumin, 3 weeks, 15% loss of activity [Yamada 1988]; -20°C [Jackson 1977]
Purification in Rattus norvegicus: hepatoma cells 3924 A [Yamada 1988, Jackson 1977]; homogeneitiy [Yamada 1988, Okada 1983]; native enzyme from hepatoma 3924A cells to homogeneity [Weber 1989]
Names used in Rattus norvegicus: IMP DH [Weber 1989]; IMPDH [Shu 2008]; inosine monophosphate dehydrogenase [Shu 2008]

Protein in Mus musculus: studied in [Page 1987, Cooney 1987, Anderson 1968, Spellicy 2007, Pimkin 2009a, Su 2009, Shu 2008]; IMPDH type II [Mizushina 2007]; Impdh2 (P24547) (IMPDH2) [Dairaku 2010]; Impdh1 (P50096) [BRENDA reference 760826]
Reaction and mechanism in Mus musculus: IMP + NAD+ + H2O = XMP + NADH + H+ (ordered sequential mechanism) [Anderson 1968]; IMP + NAD+ + H2O = XMP + NADH + H+ (sequential addition of IMP, NAD+ and K+) [Anderson 1968]
Natural substrates and products in Mus musculus: IMP + NAD+ + H2O -> XMP + NADH + H+ [BRENDA reference 760826]
Substrates and products in Mus musculus: inosine 5'-phosphate + NAD+ + H2O -> xanthosine 5'-phosphate + NADH [Page 1987, Cooney 1987, Mizushina 2007]; inosine 5'-phosphate + NAD+ + H2O => xanthosine 5'-phosphate + NADH [Anderson 1968]; inosine 5'-phosphate + NAD+ + H2O -> xanthosine 5'-phosphate + NADH + H+ [Shu 2008]; inosine 5'-phosphate + NAD+ -> xanthosine 5'-phosphate + NADH + H+ [Dairaku 2010]
Cofactors in Mus musculus: NAD+ [Page 1987, Anderson 1968, BRENDA reference 760826]; NAD+ (B-sided stereospecificity: 2-3H of IMP is transferred to pro-S position of carbon atom C-4 of the nicotinamide ring in NAD+) [Cooney 1987]; NAD+ (dependent on) [Shu 2008]
Metals and ions in Mus musculus: K+ (activation) [Anderson 1968]; K+ (0.1 M) [Anderson 1968]; Na+ (can partially replace K+ in activation) [Anderson 1968]; NH4+ (K+ can be partially replaced by NH4+) [Anderson 1968]
Inhibitors (-) in Mus musculus: Mycophenolic acid (mixed type inhibition) [Page 1987]; Sesquiterpene lactones (a class of anti-neoplastic drugs, overview) [Page 1987]; xanthosine 5'-phosphate (competitive inhibition) [Page 1987]; AMP (20% inhibition at high concentrations) [Anderson 1968]; Ca2+ (29% inactivation in the presence of 0.1M K+) [Anderson 1968]; Li+ (inhibits stimulatory effect of K+) [Anderson 1968]; Mg2+ (inhibits K+ activation) [Anderson 1968]; NAD+ (substrate inhibition at high concentration) [Anderson 1968]; NADH (non competitive with respect to NAD+) [Anderson 1968]; xanthosine 5'-phosphate (competitive with respect to IMP) [Anderson 1968]; eicosadienoic acid (competitive to inosine 5'-phosphate) [Mizushina 2007]; linoleic acid [Mizushina 2007]; not inhibitory: linoelaidic acid, methyl linoleate, cis-9-octadecen-1-ol [Mizushina 2007]; mycophenolate mofetil (prodrug of mycophenolic acid, treatment of diet-induced obese mice with mycophenolate mofetil for 28 days does not affect food intake or lean body mass but reduces body fat content (by 36%), adipocyte size and number and the appearance of hepatic steatosis) [Su 2009]; Mycophenolic acid (in 3T3-L1 preadipocytes inhibition of IMPDH with mycophenolic acid reduces intracellular GTP levels by 60% (p <0.05) and blocks adipogenesis. Co-treatment with guanosine restores GTP levels and adipogenesis) [Su 2009]; BMS-337197 (is a potent IMPDH inhibitor, shows in vivo activity for inhibition of antibody production in mice) [Shu 2008]; chlorogenic acid (0.1 mM, 30% inhibition) [Dairaku 2010]; curcumin (0.1 mM, 68% inhibition, both competitive and uncompetitive) [Dairaku 2010]; ellagic acid (0.1 mM, 27% inhibition) [Dairaku 2010]; epigallocatechin gallate (0.1 mM, 47% inhibition) [Dairaku 2010]; not inhibitory: resveratrol, genistein, eugenol, gingerol, naringenin, naringin, caffeic acid, morin, kaempferol, hesperidin, rosmarinic acid [Dairaku 2010]; GTP [BRENDA reference 760826]; Mycophenolic acid [BRENDA reference 760826]
Ki in Mus musculus: 0.000002 mM for Mycophenolic acid (for the competitive component) [Page 1987]; 0.000008 mM for Mycophenolic acid (for the non-competitive component) [Page 1987]; 0.0031 mM for eicosadienoic acid (pH 8.0, 37°C) [Mizushina 2007]; 0.0997 mM for curcumin (pH not specified in the publication, temperature not specified in the publication) [Dairaku 2010]
IC50 in Mus musculus: 0.0161 mM for eicosadienoic acid (pH 8.0, 37°C) [Mizushina 2007]
KM in Mus musculus: 0.012 mM for IMP [Page 1987]; 0.025 mM for NAD+ [Page 1987]; 0.0509 mM for inosine 5'-phosphate (pH not specified in the publication, temperature not specified in the publication) [Dairaku 2010]
Specific activity in Mus musculus: 0.236 µmol/min/mg [Page 1987]
Function in Mus musculus: malfunction (mice that are homozygotic knockouts for the gene that encodes the type 2 isozyme die in early embryonic stages, despite presumptive expression of a functional type 1 isozyme and purine salvage enzymes) [Pimkin 2009a]; physiological function (IMPDH activity is required for differentiation of preadipocytes into mature, lipid-laden adipocytes and maintenance of adipose tissue mass) [Su 2009]; physiological function (is a key enzyme in the biosynthesis of purine nucleotides. Loss of both alleles of the type 2 gene results in very early embryonic lethality. Type I enzymatic activity appears not to be essential for normal mouse development or fertility) [Shu 2008]; malfunction (defects in inosine monophosphate dehydrogenase-1 lead to insufficient biosyntheses of purine nucleotides and are believed to cause retinitis pigmentosa in eyes) [BRENDA reference 760826]
Expression in Mus musculus: up-regulated (IMPDH protein expression is transiently increased during differentiation of 3T3-L1 preadipocytes. Total IMPDH protein levels and activity are highest around day 3) [Su 2009]
Source tissue in Mus musculus: P-388 cell [Page 1987]; lymphoblast [Cooney 1987]; retina (isoform IMPDH1 undergoes alternate splicing to produce at least two retinal isoforms. The abundance of isoforms differs between the species) [Spellicy 2007]; 3T3-L1 cell [Su 2009]; adipocyte [Su 2009]; preadipocyte [Su 2009]; retina [BRENDA reference 760826]
Subunits in Mus musculus: tetramer or octamer [BRENDA reference 760826]
Molecular weight in Mus musculus: 56000 Da (SDS-PAGE) [Page 1987]
pH optimum in Mus musculus: 8 [Anderson 1968]
Crystal structure in Mus musculus: modeling of enzyme in complex with eicosadienoic acid. Eicosadienoic acid binds to residue C331 in the active site [Mizushina 2007]
Cloning in Mus musculus: isoform IMPDH2, expression in Escherichia coli [Dairaku 2010]; expressed in Escherichia coli BL21(DE3) cells [BRENDA reference 760826]
Purification in Mus musculus: P-388 lymphocytic leucemia tumor cells [Page 1987]; partial purification [Cooney 1987, Anderson 1968]; Ni-NTA agarose resin column chromatography [BRENDA reference 760826]
Application in Mus musculus: medicine (inhibition of IMPDH may represent a novel strategy to reduce adipose tissue mass) [Su 2009]
Names used in Mus musculus: IMPDH [Pimkin 2009a, Su 2009, Shu 2008]; inosine 5'-monophosphate dehydrogenase [Pimkin 2009a]; inosine monophosphate dehydrogenase [Su 2009, Shu 2008]; IMPDH1 [BRENDA reference 760826]; inosine monophosphate dehydrogenase-1 [BRENDA reference 760826]

Protein in Campylobacter jejuni: studied in [Makowska-Grzyska 2012, Makowska-Grzyska 2015a]; A0A2R4D3F6 [Yu 2019, Juvale 2019]
Reaction and mechanism in Campylobacter jejuni: IMP + NAD+ + H2O = XMP + NADH + H+ (the IMPDH reaction involves two chemical transformations. First, the catalytic Cys attacks IMP, and hydride is transferred to NAD to form the covalent intermediate E-XMP*. In the second step, E-XMP* is hydrolyzed to produce XMP) [Makowska-Grzyska 2015a]
Natural substrates and products in Campylobacter jejuni: IMP + NAD+ + H2O -> XMP + NADH + H+ [Makowska-Grzyska 2015a, Yu 2019, Juvale 2019]
Substrates and products in Campylobacter jejuni: inosine 5'-diphosphate + NAD+ + H2O -> xanthosine 5'-diphosphate + NADH + H+ [Makowska-Grzyska 2012]; IMP-enzyme binding structure analysis, overview [Makowska-Grzyska 2015a]; the enzyme does not hydrolyze oxanosine monophosphate [Yu 2019]
Cofactors in Campylobacter jejuni: NAD+ [Makowska-Grzyska 2012, Yu 2019, Juvale 2019]; NAD+ (enzyme binding structure analysis, overview) [Makowska-Grzyska 2015a]
Inhibitors (-) in Campylobacter jejuni: 4-[(1R)-1-[1-(4-chlorophenyl)-1H-1,2,3-triazol-4-yl]ethoxy]quinoline 1-oxide [Makowska-Grzyska 2012]; N-(naphthalen-2-yl)-2-[2-(pyridin-2-yl)-1H-benzimidazol-1-yl]acetamide [Makowska-Grzyska 2012, Makowska-Grzyska 2015a]; 2-(1-naphthalenyloxy)-N-[(2-(4-pyridinyl)-5-benzoxazolyl)]-(2S)-propanamide [Makowska-Grzyska 2015a]; 2-chloro-N-methyl-5-[[[1-methyl-1-[3-(1-methylethenyl)phenyl]ethyl]amino]carbonyl]aminobenzamide [Makowska-Grzyska 2015a]; 3,4-dihydro-3-methyl-4-oxo-N-(6,7,8,9-tetrahydro2-dibenzofuranyl)-1-phthalazineacetamide [Makowska-Grzyska 2015a]; 4-[(1R)-[1-(4-chlorophenyl)-1H-1,2,3-triazol-4yl]ethoxy]quinoline-1-oxide [Makowska-Grzyska 2015a]; inhibitor synthesis and binding structure to the enzyme determined with the CBS deletion mutant enzyme variant, overview [Makowska-Grzyska 2015a]; N-(4-bromophenyl)-N-[(1-methylethenyl)phenyl]ethyl urea [Makowska-Grzyska 2015a]; N-(4-bromophenyl)-N-[1-[3-[1-(hydroxyimino)ethyl]phenyl]-1-methylethyl] urea [Makowska-Grzyska 2015a]; NAD+ (substrate inhibition) [Makowska-Grzyska 2015a]; GMP [Yu 2019]; oxanosine monophosphate (potent reversible competitive inhibitor) [Yu 2019]; 3-(2-[[(4-chlorophenyl)carbamoyl]amino]propan-2-yl)-N-hydroxybenzene-1-carboximidamide (P200) [Juvale 2019]; N-(4-bromophenyl)-N'-[2-[3-(prop-1-en-2-yl)phenyl]propan-2-yl]urea (P12) [Juvale 2019]; N-(naphthalen-2-yl)-2-[2-(pyridin-2-yl)-1H-benzimidazol-1-yl]acetamide (C91) [Juvale 2019]; N-[2-chloro-5-[([2-[3-(propan-2-yl)phenyl]propan-2-yl]carbamoyl)amino]phenyl]-?-D-ribofuranosylamine (P176) [Juvale 2019]; N-[4-chloro-3-[4-(trifluoromethyl)-1,3-thiazol-2-yl]phenyl]-N'-(2-[3-[(1E)-N-hydroxyethanimidoyl]phenyl]propan-2-yl)urea (P182) [Juvale 2019]; [2-chloro-5-[([2-[3-(prop-1-en-2-yl)phenyl]propan-2-yl]carbamoyl)amino]phenoxy]acetic acid (P225) [Juvale 2019]
Ki in Campylobacter jejuni: 6.4 mM for NAD+ (pH 8.0, 25°C, recombinant wild-type enzyme) [Makowska-Grzyska 2015a]; 13 mM for NAD+ (pH 8.0, 25°C, recombinant short enzyme CBS-deletion mutant CjIMPDHDELTAS) [Makowska-Grzyska 2015a]; 0.000051 mM for oxanosine monophosphate (at pH 8.0 and 25°C) [Yu 2019]; 0.008 mM for GMP (at pH 8.0 and 25°C) [Yu 2019]
IC50 in Campylobacter jejuni: 0.000051 mM for N-(naphthalen-2-yl)-2-[2-(pyridin-2-yl)-1H-benzimidazol-1-yl]acetamide (pH 8.0, 22°C) [Makowska-Grzyska 2012]; 0.00012 mM for 4-[(1R)-1-[1-(4-chlorophenyl)-1H-1,2,3-triazol-4-yl]ethoxy]quinoline 1-oxide (pH 8.0, 22°C) [Makowska-Grzyska 2012]; 0.000013 mM for 2-(1-naphthalenyloxy)-N-[(2-(4-pyridinyl)-5-benzoxazolyl)]-(2S)-propanamide (pH 8.0, 25°C, recombinant wild-type enzyme) [Makowska-Grzyska 2015a]; 0.000019 mM for 2-(1-naphthalenyloxy)-N-[(2-(4-pyridinyl)-5-benzoxazolyl)]-(2S)-propanamide (pH 8.0, 25°C, recombinant short enzyme CBS-deletion mutant CjIMPDHDELTAS) [Makowska-Grzyska 2015a]; 0.000022 mM for 2-chloro-N-methyl-5-[[[1-methyl-1-[3-(1-methylethenyl)phenyl]ethyl]amino]carbonyl]aminobenzamide (pH 8.0, 25°C, recombinant wild-type enzyme) [Makowska-Grzyska 2015a]; 0.000029 mM for N-(4-bromophenyl)-N-[1-[3-[1-(hydroxyimino)ethyl]phenyl]-1-methylethyl] urea (pH 8.0, 25°C, recombinant wild-type enzyme) [Makowska-Grzyska 2015a]; 0.000036 mM for N-(4-bromophenyl)-N-[(1-methylethenyl)phenyl]ethyl urea (pH 8.0, 25°C, recombinant wild-type enzyme) [Makowska-Grzyska 2015a]; 0.000039 mM for 2-chloro-N-methyl-5-[[[1-methyl-1-[3-(1-methylethenyl)phenyl]ethyl]amino]carbonyl]aminobenzamide (pH 8.0, 25°C, recombinant short enzyme CBS-deletion mutant CjIMPDHDELTAS) [Makowska-Grzyska 2015a]; 0.000042 mM for N-(naphthalen-2-yl)-2-[2-(pyridin-2-yl)-1H-benzimidazol-1-yl]acetamide (pH 8.0, 25°C, recombinant short enzyme CBS-deletion mutant CjIMPDHDELTAS) [Makowska-Grzyska 2015a]; 0.000046 mM for N-(4-bromophenyl)-N-[1-[3-[1-(hydroxyimino)ethyl]phenyl]-1-methylethyl] urea (pH 8.0, 25°C, recombinant short enzyme CBS-deletion mutant CjIMPDHDELTAS) [Makowska-Grzyska 2015a]; 0.000051 mM for N-(naphthalen-2-yl)-2-[2-(pyridin-2-yl)-1H-benzimidazol-1-yl]acetamide (pH 8.0, 25°C, recombinant wild-type enzyme) [Makowska-Grzyska 2015a]; 0.000067 mM for N-(4-bromophenyl)-N-[(1-methylethenyl)phenyl]ethyl urea (pH 8.0, 25°C, recombinant short enzyme CBS-deletion mutant CjIMPDHDELTAS) [Makowska-Grzyska 2015a]; 0.000107 mM for 4-[(1R)-[1-(4-chlorophenyl)-1H-1,2,3-triazol-4yl]ethoxy]quinoline-1-oxide (pH 8.0, 25°C, recombinant short enzyme CBS-deletion mutant CjIMPDHDELTAS) [Makowska-Grzyska 2015a]; 0.00014 mM for 4-[(1R)-[1-(4-chlorophenyl)-1H-1,2,3-triazol-4yl]ethoxy]quinoline-1-oxide (pH 8.0, 25°C, recombinant wild-type enzyme) [Makowska-Grzyska 2015a]; 0.000169 mM for 3,4-dihydro-3-methyl-4-oxo-N-(6,7,8,9-tetrahydro2-dibenzofuranyl)-1-phthalazineacetamide (pH 8.0, 25°C, recombinant wild-type enzyme) [Makowska-Grzyska 2015a]
IC50 in Campylobacter jejuni: 0.0002 mM for 3,4-dihydro-3-methyl-4-oxo-N-(6,7,8,9-tetrahydro2-dibenzofuranyl)-1-phthalazineacetamide (pH 8.0, 25°C, recombinant short enzyme CBS-deletion mutant3 CjIMPDHDELTAS) [Makowska-Grzyska 2015a]
KM in Campylobacter jejuni: 0.027 mM for IMP (pH 8.0, 25°C, recombinant short enzyme CBS-deletion mutant CjIMPDHDELTAS) [Makowska-Grzyska 2015a]; 0.055 mM for IMP (pH 8.0, 25°C, recombinant wild-type enzyme) [Makowska-Grzyska 2015a]; 0.22 mM for NAD+ (pH 8.0, 25°C, recombinant wild-type enzyme) [Makowska-Grzyska 2015a]; 0.52 mM for NAD+ (pH 8.0, 25°C, recombinant short enzyme CBS-deletion mutant CjIMPDHDELTAS) [Makowska-Grzyska 2015a]; 0.012 mM for IMP (at pH 8.0 and 25°C) [Yu 2019]; 0.066 mM for NAD+ (at pH 8.0 and 25°C) [Yu 2019]
kcat in Campylobacter jejuni: 1.9 s-1 for IMP (pH 8.0, 25°C, recombinant short enzyme CBS-deletion mutant CjIMPDHDELTAS) [Makowska-Grzyska 2015a]; 2.2 s-1 for IMP (pH 8.0, 25°C, recombinant wild-type enzyme) [Makowska-Grzyska 2015a]; 2.2 s-1 for NAD+ (at pH 8.0 and 25°C) [Yu 2019]; 2.2 s-1 for IMP (at pH 8.0 and 25°C) [Yu 2019]

References:
[Page 1987] Page, J.D.; Chaney, S.G.; Hall, I.H.; Lee, K.H.; Holbrook, D.J. Inhibition of inosine monophosphate dehydrogenase by sesquiterpene lactones (1987), Biochim. Biophys. Acta, 926, 186-194.
[Yamada 1988] Yamada, Y.; Natsumeda, Y.; Weber, G. Action of the active metabolites of tiazofurin and ribavirin on purified IMP dehydrogenase (1988), Biochemistry, 27, 2193-2196.
[Weber 1989] Weber, G.; Yamaji, Y.; Olah, E.; Natsumeda, Y.; Jayaram, H.N.; Lapis, E.; Zhen, W.; Prajda, N.; Hoffman, R.; Tricot, G.J. Clinical and molecular impact of inhibition of IMP dehydrogenase activity by tiazofurin (1989), Adv. Enzyme Regul., 28, 335-356.
[Cooney 1987] Cooney, D.; Hamel, E.; Cohen, M.; Kang, G.J.; Dalal, M.; Marquez, V. A simple method for the rapid determination of the stereospecificity of NAD-dependent dehydrogenases applied to mammalian IMP dehydrogenase and bacterial NADH peroxidase (1987), Biochim. Biophys. Acta, 916, 89-93.
[Jackson 1975] Jackson, R.C.; Weber, G. IMP dehydrogenase, an enzyme linked with proliferation and malignancy (1975), Nature, 256, 331-333.
[Okada 1983] Okada, M.; Shimura, K.; Shiraki, H.; Nakagawa, H. IMP dehydrogenase. II. Purification and properties of the enzyme from Yoshida sarcoma ascites tumor cells (1983), J. Biochem., 94, 1605-1613.
[Jackson 1977] Jackson, R.C.; Morris, H.P.; Weber, G. Partial purification, properties and regulation of inosine 5-phosphate dehydrogenase in normal and malignant rat tissues (1977), Biochem. J., 166, 1-10.
[Anderson 1968] Anderson, J.H.; Sartorelli, A.C. Inosinic acid dehydrogenase of sarcoma 180 cells (1968), J. Biol. Chem., 243, 4762-4768.
[Hedstrom 1999] Hedstrom, L. IMP dehydrogenase: Mechanism of action and inhibition (1999), Curr. Med. Chem., 6, 545-560.
[Mizushina 2007] Mizushina, Y.; Dairaku, I.; Yanaka, N.; Takeuchi, T.; Ishimaru, C.; Sugawara, F.; Yoshida, H.; Kato, N. Inhibitory action of polyunsaturated fatty acids on IMP dehydrogenase (2007), Biochimie, 89, 581-590.
[Gunter 2008] Gunter, J.H.; Thomas, E.C.; Lengefeld, N.; Kruger, S.J.; Worton, L.; Gardiner, E.M.; Jones, A.; Barnett, N.L.; Whitehead, J.P. Characterisation of inosine monophosphate dehydrogenase expression during retinal development: Differences between variants and isoforms (2008), Int. J. Biochem. Cell Biol., 40, 1716-1728.
[Spellicy 2007] Spellicy, C.J.; Daiger, S.P.; Sullivan, L.S.; Zhu, J.; Liu, Q.; Pierce, E.A.; Bowne, S.J. Characterization of retinal inosine monophosphate dehydrogenase 1 in several mammalian species (2007), Mol. Vis., 13, 1866-1872.
[Pimkin 2009a] Pimkin, M.; Markham, G. Inosine 5-monophosphate dehydrogenase (2009), Adv. Enzymol. Relat. Areas Mol. Biol., 76, 1-53.
[Su 2009] Su, H.; Gunter, J.H.; de Vries, M.; Connor, T.; Wanyonyi, S.; Newell, F.S.; Segal, D.; Molero, J.C.; Reizes, O.; Prins, J.B.; Hutley, L.J.; Walder, K.; Whitehead, J.P. Inhibition of inosine monophosphate dehydrogenase reduces adipogenesis and diet-induced obesity (2009), Biochem. Biophys. Res. Commun., 386, 351-355.
[Shu 2008] Shu, Q.; Nair, V. Inosine monophosphate dehydrogenase (IMPDH) as a target in drug discovery (2008), Med. Res. Rev., 28, 219-232.
[Dairaku 2010] Dairaku, I.; Han, Y.; Yanaka, N.; Kato, N. Inhibitory effect of curcumin on IMP dehydrogenase, the target for anticancer and antiviral chemotherapy agents (2010), Biosci. Biotechnol. Biochem., 74, 185-187.
[Makowska-Grzyska 2012] Makowska-Grzyska, M.; Kim, Y.; Wu, R.; Wilton, R.; Gollapalli, D.R.; Wang, X.K.; Zhang, R.; Jedrzejczak, R.; Mack, J.C.; Maltseva, N.; Mulligan, R.; Binkowski, T.A.; Gornicki, P.; Kuhn, M.L.; Anderson, W.F.; Hedstrom, L.; Joachimiak, A. Bacillus anthracis inosine 5-monophosphate dehydrogenase in action: the first bacterial series of structures of phosphate ion-, substrate-, and product-bound complexes (2012), Biochemistry, 51, 6148-6163.
[Makowska-Grzyska 2015a] Makowska-Grzyska, M.; Kim, Y.; Maltseva, N.; Osipiuk, J.; Gu, M.; Zhang, M.; Mandapati, K.; Gollapalli, D.R.; Gorla, S.K.; Hedstrom, L.; Joachimiak, A. A novel cofactor-binding mode in bacterial IMP dehydrogenases explains inhibitor selectivity (2015), J. Biol. Chem., 290, 5893-5911.
[Alexandre 2015] Alexandre, T.; Raynal, B.; Rayna, B.; Munier-Lehmann, H. Two classes of bacterial IMPDHs according to their quaternary structures and catalytic properties (2015), PLoS ONE, 10, e0116578.
[BRENDA reference 760826] BRENDA reference 760826 
[Yu 2019] Yu, R.; Kim, Y.; Maltseva, N.; Braunstein, P.; Joachimiak, A.; Hedstrom, L. Oxanosine monophosphate is a covalent inhibitor of inosine 5'-monophosphate dehydrogenase (2019), Chem. Res. Toxicol., 32, 456-466 .
[Juvale 2019] Juvale, K.; Shaik, A.; Kirubakaran, S. Inhibitors of inosine 5'-monophosphate dehydrogenase as emerging new generation antimicrobial agents (2019), MedChemComm, 10, 1290-1301 .